Organism: Rattus norvegicus
Source: CORUM 5.0

Subunits:
- Cul5
- Elob
- Eloc
- Lrrc41
- Rbx1

Complex: Ubiquitin E3 ligase (Lrrc41, Tceb1, Tceb2, Cul5, Rbx1)